Proposed mechanism for tobacco smoking-mediated E6/E7 overexpression
Tobacco Exposure Enhances Human Papillomavirus 16 Oncogene Expression via EGFR/PI3K/Akt/c-Jun Signaling Pathway in Cervical Cancer Cells. Juan P. Muñoz, et al. Front Microbiol. 2018;9:3022. PMC6304352, F6

Proposed mechanism for tobacco smoking-mediated E6/E7 overexpression. The acute exposure to cigarette smoke condensate increases the transcription of early HPV16 E6 and E7 genes through EGFR/PI3K/Akt/AP-1 signaling pathway and subsequent p97 promoter activation in CaSki cells (; ).
